Organism: Cyanophora paradoxa

Sub-pathway: L-histidine from 5-phospho-alpha-D-ribose 1-diphosphate
Step 5 of 9: Imidazole glycerol phosphate synthase subunit hisH, gene hisH, UniProt P48262, EC 4.3.2.10, 3.5.1.2
  5-[(5-phospho-1-deoxy-D-ribulos-1-ylimino)methylamino]-1-(5-phospho-beta-D-ribosyl)imidazole-4-carboxamide + L-glutamine = D-erythro-1-(imidazol-4-yl)glycerol 3-phosphate + 5-amino-1-(5-phospho-beta-D-ribosyl)imidazole-4-carboxamide + L-glutamate + H(+) [RHEA:24793]
  L-glutamine + H2O = L-glutamate + NH4(+) [RHEA:15889]
  Location: Plastid, cyanelle

Pathway: L-histidine biosynthesis (amino-acid biosynthesis) in Cyanophora paradoxa.
